SynGO synapse annotation of Shisa6
GO-CAM causal activity model. Organism: Mus musculus.
Rationale: Shisa6 interacts with Dlg4/PSD95 in (fig 3, hippocampal neurons, FRET) and decreases AMPAR mobility through its PDZ-binding domain (fig 4, hippocampal neurons, Single-nanoparticle tracking of surface AMPARs).. Experimental description: "Hippocampal neurons derived from 18-day-old rat embryos of either sex were cultured following the Banker protocol" Single particle tracking assay in figure 4, exerpt from M&M; "For endogenous GluA2 QD tracking, rat hippocampal neurons were ..." 24/01/2018 Pim - Over-expressed Shisa6 is of mouse species: "The full-length coding DNA for exon3-containing mouse Shisa6 was obtained from Genscript as a pENTR4 construct (" - Annotation to mouse was made based on the overexpressed protein in Fig.4

Annotated activities:
1. activity of Shisa6 [PMID 26931375]
   part of: postsynaptic neurotransmitter receptor diffusion trapping (occurs in glutamatergic synapse (part of hippocampal formation)) [PMID 26931375]

Gene products: Shisa6